Target family: MAST family
Class: enzyme

Members:
1. Microtubule associated serine/threonine kinase 1: MAST1 (microtubule associated serine/threonine kinase 1)
2. Microtubule associated serine/threonine kinase 2: MAST2 (microtubule associated serine/threonine kinase 2)
3. Microtubule associated serine/threonine kinase 3: MAST3 (microtubule associated serine/threonine kinase 3)
4. Microtubule associated serine/threonine kinase 4: MAST4 (microtubule associated serine/threonine kinase family member 4)
5. Microtubule associated serine/threonine kinase-like: MASTL (microtubule associated serine/threonine kinase like)